Participants:
- GMP [guanosine 5'-monophosphate(2−)] (inside): CHEBI:58115; formula C10H12N5O8P, charge -2; SMILES Nc1nc2c(ncn2[C@@H]2O[C@H](COP(=O)([O-])[O-])[C@@H](O)[C@H]2O)c(=O)[nH]1
- GMP [guanosine 5'-monophosphate(2−)] (outside): CHEBI:58115; formula C10H12N5O8P, charge -2; SMILES Nc1nc2c(ncn2[C@@H]2O[C@H](COP(=O)([O-])[O-])[C@@H](O)[C@H]2O)c(=O)[nH]1
Reaction SMILES (left to right): NC1=NC2=C(N=CN2[C@@H]2O[C@H](COP(=O)([O-])[O-])[C@@H](O)[C@H]2O)C(=O)N1>>NC1=NC2=C(N=CN2[C@@H]2O[C@H](COP(=O)([O-])[O-])[C@@H](O)[C@H]2O)C(=O)N1
Status: approved, transport across a membrane, chemically balanced.

Enzymes curated in Swiss-Prot (7 proteins, 7 organisms):
- Homo sapiens (Human): SLC22A7, Solute carrier family 22 member 7 (Q9Y694; experimental; PMID:18216183)
- Bos taurus (Bovine): SLC22A7, Solute carrier family 22 member 7 (A6QLW8; by similarity)
- Mus musculus (Mouse): Slc22a7, Solute carrier family 22 member 7 (Q91WU2; by similarity)
- Oryctolagus cuniculus (Rabbit): SLC22A7, Solute carrier family 22 member 7 (Q3YAW7; by similarity)
- Pongo abelii (Sumatran orangutan) (Pongo pygmaeus abelii): SLC22A7, Solute carrier family 22 member 7 (Q5R540; by similarity)
- Rattus norvegicus (Rat): Slc22a7, Solute carrier family 22 member 7 (Q5RLM2; by similarity)
- Sus scrofa (Pig): SLC22A7, Solute carrier family 22 member 7 (Q1RPP5; by similarity)

Literature: PMID:18216183

These participants make up RHEA:76211: GMP(in) = GMP(out)
Cross-references: EcoCyc TRANS-RXN0-565; MetaCyc TRANS-RXN0-565
